MNXR165492: RNA 2',3'-cyclic 3'-phosphodiesterase

Reaction: a 3'-end 2',3'-cyclophospho-ribonucleotide-RNA (MNXM1090133) + H2O (WATER) = a 3'-end 2'-phospho-ribonucleotide-RNA (MNXM1563239)
Not balanced or not checked.
Compounds:
- a 3'-end 2',3'-cyclophospho-ribonucleotide-RNA (MNXM1090133; rheaG:10464)
- H2O (WATER; mnx:WATER), H2O, charge 0, SMILES [H]O[H]
- a 3'-end 2'-phospho-ribonucleotide-RNA (MNXM1563239; rheaG:17353)
EC numbers: 3.1.4.58 (RNA 2',3'-cyclic 3'-phosphodiesterase)

The same reaction in each source database:
- Rhea 11828: a 3'-end 2',3'-cyclophospho-ribonucleotide-RNA + H2O = a 3'-end 2'-phospho-ribonucleotide-RNA + H(+)
